B3GNT1, UDP-GlcNAc:betaGal beta-1,3-N-acetylglucosaminyltransferase 1 (Homo sapiens)

Lipid-related gene in the LIPID MAPS Proteome Database (LMP000587). Gene ID 11041. UniProt O43505.

Synonyms: B3GN-T1; B3GNT6; BETA3GNTI; MDDGA13; iGAT; iGNT
Alternate names: N-acetyllactosaminide beta-1,3-N-acetylglucosaminyltransferase; poly-N-acetyllactosamine extension enzyme; i-beta-1,3-N-acetylglucosaminyltransferase; beta-1,3-N-acetylglucosaminyltransferase bGnT-6; UDP-GlcNAc:betaGal beta-1,3-N-acetylglucosaminyltransferase 6
Map Location: 11q13.2
EC Number: 2.4.1.149
Summary: This gene encodes a member of the beta-1,3-N-acetylglucosaminyltransferase family. This enzyme is a type II transmembrane protein. It is essential for the synthesis of poly-N-acetyllactosamine, a determinant for the blood group i antigen. [provided by RefSeq, Jul 2008]
Catalytic Activity: UDP-N-acetyl-D-glucosamine + beta-D- galactosyl-(1->4)-N-acetyl-D-glucosaminyl-R = UDP + N-acetyl-beta- D-glucosaminyl-(1->3)-beta-D-galactosyl-(1->4)-N-acetyl-D- glucosaminyl-R.
Disease: Muscular dystrophy-dystroglycanopathy congenital with brain and eye anomalies A13 (MDDGA13) [MIM
Function: Can initiate the synthesis or the elongation of the linear poly-N-acetyllactosaminoglycans. Involved in alpha- dystroglycan (DAG1) glycosylation. {ECO
Pathway: Protein modification; protein glycosylation.
Similarity: Belongs to the glycosyltransferase 49 family.
Subcellular Location: Golgi apparatus membrane ; Single-pass type II membrane protein .
Tissue Specificity: In the adult, highly expressed in heart, brain, skeletal muscle and kidney and to a lesser extent in placenta, pancreas, spleen, prostate, testis, ovary, small intestine and colon. Very weak expression in lung, liver, thymus and peripheral blood leukocytes. In fetal highly expressed in brain and kidney and to a lesser extent in lung and liver.
KEGG pathways: Glycosaminoglycan biosynthesis - keratan sulfate
Reactome pathways: Glycosaminoglycan metabolism; Keratan sulfate biosynthesis; Keratan sulfate/keratin metabolism
GO function: N-acetyllactosaminide beta-1,3-N-acetylglucosaminyltransferase activity (IDA)
GO process: axon guidance (IEA); carbohydrate metabolic process (TAS); glycosaminoglycan metabolic process (TAS); keratan sulfate biosynthetic process (TAS); keratan sulfate metabolic process (TAS); poly-N-acetyllactosamine biosynthetic process (IDA); protein glycosylation (IEA); small molecule metabolic process (TAS)
GO component: extracellular vesicular exosome (IDA); Golgi membrane (TAS); integral component of Golgi membrane (NAS)
Domains: N-acetyllactosaminide beta-1,3-N-acetylglucosaminyltransferase